Biosynthesis of actagardine in Actinoplanes garbadinensis

Organism: Actinoplanes garbadinensis (NCBI taxon 69485)
Biosynthetic class: ribosomal, RiPP (RiPP type Lanthipeptide)
Locus: FJ547091.1
Annotation: completeness unknown, quality questionable.

Compounds
- actagardine: C81H132N20O23, 1752.9774 Da; SMILES CC[C@H](C)[C@@H](C(=O)N[C@H](CCC(=O)O)C(=O)N[C@H](CC)C(=O)N[C@H](C)C(=O)N[C@@H](C(C)C)C(=O)N[C@H](CC1=CNC2=CC=CC=C21)C(=O)NCC(=O)N[C@H](CO)C(=O)N[C@H](C)C(=O)NCC(=O)N[C@H](CC)C(=O)N[C@@H](C(C)C)C(=O)N[C@@H]([C@@H](C)CC)C(=O)N[C@H](C)C(=O)N[C@@H](C)C(=O)N[C@H](C)C(=O)O)NC(=O)[C@@H](CC)NC(=O)[C@H](CC(C)C)NC(=O)[C@@H](C)N; bioactivity: antibacterial; database ids pubchem:16132310

Genes, in cluster order
- ACR33034.1 (146 aa, - strand): hypothetical protein
- ACR33035.1 (149 aa, - strand): hypothetical protein
- ACR33036.1 (518 aa, - strand): ATPase AAA
- ACR33037.1 (203 aa, - strand): sugar hydrolase
- ACR33038.1 (219 aa, - strand): endoglucanase
- ACR33039.1 (161 aa, + strand): cytosine/adenine deaminase. predicted role: biosynthetic, additional
- ACR33040.1 (413 aa, + strand): hypothetical protein
- ACR33041.1 (227 aa, - strand): hypothetical protein
- ACR33042.1 (597 aa, - strand): pyruvate oxidase. predicted role: biosynthetic, additional; domains TPP_enzyme_N, TPP_enzyme_C
- ACR33043.1 (223 aa, + strand): hydrolase. predicted role: biosynthetic, additional; domains Abhydrolase_6, PF00561
- ACR33044.1 (396 aa, + strand): aldose epimerase
- ACR33045.1 (378 aa, + strand): ABC sugar transport periplasmic component. predicted role: transport
- ACR33046.1 (352 aa, + strand): ABC sugar transport permease. predicted role: transport
- ACR33047.1 (253 aa, + strand): ABC transport protein ATP-binding. predicted role: transport
- ACR33048.1 (255 aa, - strand): methyltransferase. predicted role: other
- ACR33049.1 (280 aa, - strand): ABC transport permease. predicted role: transport
- ACR33050.1 (301 aa, - strand): ABC transport permease. predicted role: transport
- ACR33051.1 (445 aa, - strand): substrate binding ABC transporter. predicted role: biosynthetic, additional
- garA (ACR33052.1; 64 aa, + strand): actagardine prepeptide
- garM (ACR33053.1; 1053 aa, + strand): actagardine modification enzyme. predicted role: biosynthetic; domains DUF4135, LANC_like
- garO (ACR33054.1; 336 aa, + strand): monooxygenase. predicted role: other
- garR1 (ACR33055.1; 231 aa, - strand): response regulator. predicted role: regulatory
- garH (ACR33056.1; 812 aa, - strand): ABC transporter associated permease
- garT (ACR33057.1; 259 aa, - strand): ABC transporter. predicted role: transport
- garK (ACR33058.1; 372 aa, + strand): response regulator. predicted role: regulatory
- garR (ACR33059.1; 220 aa, + strand): response regulator. predicted role: regulatory
- ACR33060.1 (800 aa, + strand): penicillin binding protein
- ACR33061.1 (253 aa, - strand): methyltransferase
- ACR33062.1 (261 aa, - strand): hydrolase. predicted role: biosynthetic, additional; domains PF00561, Abhydrolase_6
- ACR33063.1 (222 aa, + strand): response regulator. predicted role: regulatory
- ACR33064.1 (286 aa, + strand): fructose bisphosphate aldolase
- ACR33065.1 (193 aa, + strand): putative hydrolase. predicted role: biosynthetic, additional

References: PMID 19400806